Text mining of the figure suggests these Homo sapiens genes: PTEN, VHL, MYC

Paper: PMC3491070
Pathway figure: Cancer Cell Metabolism: One Hallmark, Many Faces
